Biotin biosynthesis in Paracidovorax citrulli (strain AAC00-1) (Acidovorax citrulli)

Class: Cofactor biosynthesis

Member: 8-amino-7-oxononanoate synthase, gene bioF (Aave_3843), UniProt A1TTV0, EC 2.3.1.47
  6-carboxyhexanoyl-[ACP] + L-alanine + H(+) = (8S)-8-amino-7-oxononanoate + holo-[ACP] + CO2 [RHEA:42288]
  Cofactors: pyridoxal 5'-phosphate
  Function: Catalyzes the decarboxylative condensation of pimeloyl-[acyl-carrier protein] and L-alanine to produce 8-amino-7-oxononanoate (AON), [acyl-carrier protein], and carbon dioxide.
  Evidence for the pathway: by sequence model

Sub-pathway: biotin from 7,8-diaminononanoate
Step 2 of 2: Biotin synthase, gene bioB (Aave_2518), UniProt A1TQ53, EC 2.8.1.6
  (4R,5S)-dethiobiotin + (sulfur carrier)-SH + 2 reduced [2Fe-2S]-[ferredoxin] + 2 S-adenosyl-L-methionine = (sulfur carrier)-H + biotin + 2 5'-deoxyadenosine + 2 L-methionine + 2 oxidized [2Fe-2S]-[ferredoxin] [RHEA:22060]
  Cofactors: [4Fe-4S] cluster, [2Fe-2S] cluster
  Function: Catalyzes the conversion of dethiobiotin (DTB) to biotin by the insertion of a sulfur atom into dethiobiotin via a radical-based mechanism.
  Evidence for the pathway: by sequence model
